Reaction: pimelyl-[acyl-carrier protein]-methyl-ester:NADP+ oxidoreductase
KEGG reaction R10122

## Equation
Enoylpimeloyl-[acp] methyl ester + NADPH + H+ <=> Pimeloyl-[acyl-carrier protein] methyl ester + NADP+

## Compounds
- NADPH (C00005, C21H30N7O17P3)
- NADP+ (C00006, C21H29N7O17P3)
- H+ (C00080, H)
- Pimeloyl-[acyl-carrier protein] methyl ester (C19846, C8H13O3SR)
- Enoylpimeloyl-[acp] methyl ester (C20378, C8H11O3SR)

## Substrate-product pairs
- NADPH / NADP+ (RC00001)
- Pimeloyl-[acyl-carrier protein] methyl ester / Enoylpimeloyl-[acp] methyl ester (RC00052)

## Pathways
- Biotin metabolism (map00780)
- Metabolic pathways (map01100)
- Biosynthesis of cofactors (map01240)

## Modules
- Pimeloyl-ACP biosynthesis, BioC-BioH pathway, malonyl-ACP => pimeloyl-ACP (M00572)

## Enzymes
- enoyl-[acyl-carrier-protein] reductase (NADPH, Si-specific) (EC 1.3.1.10)

## Orthologs
- enoyl-[acyl-carrier protein] reductase I (fabI, K00208): Arabidopsis MOD1; E. coli fabI
